FNDC3B: innate immunity interactions
Curated in InnateDB. Organism: Homo sapiens.

FNDC3B interacts with ELAVL1 (physical association; FNDC3B rna). anti bait coimmunoprecipitation, epithelial cell, cervical cell line, PMID 19322201